EC 1.1.3.17, choline oxidase (SABIO-RK enzyme)
Other names: choline:oxygen 1-oxidoreductase
Class: Oxidoreductases > Acting on the CH-OH group of donors > With oxygen as acceptor

Reactions measured:
- O2 + 2 Choline <-> 2 H2O + 2 Betaine aldehyde
- O2 + Choline <-> H2O2 + Betaine aldehyde
- H2O + O2 + Betaine aldehyde <-> H2O2 + Betaine